Possible Homo sapiens genes, matched automatically to the figure's text: LATS1, MINDY1, MST1, NUAK2
Possible Mus musculus genes, matched automatically to the figure's text: Rassf1, Lats1, Mindy1, Mst1, Nuak2

Caption: The mechanism of aberrant activation of YAP/TAZ.
Paper: Clinical potential of the Hippo-YAP pathway in bladder cancer. Xin Cheng, et al. Front Oncol. 2022;12:925278. PMC9336529, F2
Pathway figure: Clinical potential of the Hippo-YAP pathway in bladder cancer
